Lipoprotein biosynthesis (signal peptide cleavage) in Salmonella paratyphi C (strain RKS4594)

Class: Protein modification

Member: Lipoprotein signal peptidase, gene lspA (SPC_0049), UniProt C0Q4I6, EC 3.4.23.36
  Release of signal peptides from bacterial membrane prolipoproteins. Hydrolyzes -Xaa-Yaa-Zaa-|-(S,diacylglyceryl)Cys-, in which Xaa is hydrophobic (preferably Leu), and Yaa (Ala or Ser) and Zaa (Gly or Ala) have small, neutral side chains.
  Location: Cell inner membrane; Multi-pass membrane protein
  Evidence for the pathway: by sequence model
